Overactivation, muscle contraction leads to Increased, Ataxia, paralysis, or hyperactivity
Key event relationship 606, AOP-Wiki
Upstream event: Overactivation, muscle contraction
Downstream event: Increased, Ataxia, paralysis, or hyperactivity

Part of:
- Axonal sodium channel modulation leading to acute mortality (AOP 96)